# cytosine/creatinine deaminase
KEGG ortholog K03365
Symbol: FCY1
EC: 3.5.4.1, 3.5.4.21

Reactions catalysed:
* Cytosine + H2O <=> Uracil + Ammonia (R00974)
* 5-Methylcytosine + H2O <=> Thymine + Ammonia (R01411)
* Creatinine + H2O <=> N-Methylhydantoin + Ammonia (R02922)

Pathways:
* Pyrimidine metabolism (map00240)
* Arginine and proline metabolism (map00330)
* Metabolic pathways (map01100)
* Nucleotide metabolism (map01232)

Functional classification:
* Enzymes > 3. Hydrolases > 3.5  Acting on carbon-nitrogen bonds, other than peptide bonds > 3.5.4  In cyclic amidines > 3.5.4.1  cytosine deaminase
* Enzymes > 3. Hydrolases > 3.5  Acting on carbon-nitrogen bonds, other than peptide bonds > 3.5.4  In cyclic amidines > 3.5.4.21  creatinine deaminase

Genes in model organisms:
* Saccharomyces cerevisiae (budding yeast): FCY1

Cross-references:
* COG: COG0590
* GO: 0004131 0047790

References:
* Erbs P et al. Characterization of the Saccharomyces cerevisiae FCY1 gene encoding cytosine deaminase and its homologue FCA1 of Candida albicans. Curr Genet 31:1-6 (1997) PMID:9000374
